# IL15
Organism: Homo sapiens
Protein name: Interleukin-15

Receptors in cell-cell communication lists:
1. IL15RA (Interleukin-15 receptor subunit alpha): listed by Baccin 2019 (via LIANA), CellCall (via LIANA), CellPhoneDB (via LIANA), CellTalkDB, ConnectomeDB2025, EMBRACE (via LIANA), Guide to Pharmacology (via LIANA), HPMR (via LIANA), Kirouac 2010 (via LIANA), LRdb, NicheNet v1, NicheNet v2, OmniPath ligrecextra, Pavlicev 2017, Qiao 2014, Ramilowski 2015, connectomeDB2020, iTALK; secreted ligand; literature supported; stimulation; cytokine; PMID 15265897, 7641685, 16284400, 17643103, 17709786, 23331499, 19710453, 23104097, 10903799, 17145710, 8530383
2. IL2RG (Cytokine receptor common subunit gamma): listed by Baccin 2019 (via LIANA), CellCall (via LIANA), CellTalkDB, Cellinker (via LIANA), ConnectomeDB2025, Guide to Pharmacology (via LIANA), HPMR (via LIANA), LRdb, NicheNet v1, NicheNet v2, OmniPath ligrecextra, Pavlicev 2017, Qiao 2014, Ramilowski 2015, connectomeDB2020, iTALK; secreted ligand; literature supported; stimulation; cytokine; PMID 15265897, 8568232, 10903799, 11418623, 9371812, 16189514, 78568232, 19710453, 23104097, 8178155, 8026467, 1526589
3. IL2RB (Interleukin-2 receptor subunit beta): listed by Baccin 2019 (via LIANA), CellCall (via LIANA), CellTalkDB, ConnectomeDB2025, Guide to Pharmacology (via LIANA), HPMR (via LIANA), LRdb, NicheNet v1, NicheNet v2, OmniPath ligrecextra, Pavlicev 2017, Qiao 2014, Ramilowski 2015, connectomeDB2020, iTALK; secreted ligand; literature supported; stimulation; cytokine; PMID 15265897, 8026467, 9176231, 8178155, 10903799, 25416956, 16189514, 23104097, 19710453
4. IL2RA (Interleukin-2 receptor subunit alpha): listed by CellCall (via LIANA), CellTalkDB, EMBRACE (via LIANA), LIANA consensus, LRdb, NicheNet v2, OmniPath ligrecextra, Ramilowski 2015, connectomeDB2020, iTALK; secreted ligand; literature supported; cytokine; PMID 8734356
5. IL15RA+IL2RB+IL2RG: listed by CellChatDB (via LIANA), CellChatDB v2, ICELLNET (via LIANA), ICELLNET v2, LIANA consensus, OmniPath ligrecextra; IL2 signalling; secreted signaling; KEGG: hsa04060; Cytokine: type 1; PMID 8026467, 15546386
6. IL15+IL15RA+IL2RB+IL2RG: listed by CellPhoneDB (via LIANA), OmniPath ligrecextra
7. IL15RA+IL2RB: listed by CellPhoneDB v5, Cellinker (via LIANA); Signaling by Interleukin; ligand-receptor
8. DLK1 (Protein delta homolog 1): listed by Cellinker (via LIANA)
9. INPP5K (Inositol polyphosphate 5-phosphatase K): listed by NicheNet v1; predicted